Reaction: 8,8a-Deoxyoleandolide (MNXM1103620) + 7 CO2 (MNXM13) + 6 NADP(+) (MNXM5) + 7 CoA (MNXM727276) + H2O (WATER) = malonyl-CoA (MNXM1106093) + 13 H(+) (MNXM1) + 6 NADPH (MNXM738702) + 6 (R)-methylmalonyl-CoA (MNXM738783)
Mass and charge balanced.

The same reaction in each source database:
- ModelSEED: 6 NADPH + 13 H+ + Malonyl-CoA + 6 L-methylmalonyl-CoA = H2O + 6 NADP + 7 CoA + 7 CO2 + 8,8a-Deoxyoleandolide

Names: R06453

Source identifiers: ModelSEED rxn15617
MetaNetX MNXR173493
